# FLT3LG-FLT3-STAT5 signaling pathway
KEGG network element N00219, Homo sapiens
Type: Reference

Definition:
FLT3LG -> FLT3 -> STAT5

Steps:
(1) FLT3LG activates FLT3.
(2) FLT3 activates STAT5 (STAT5A, STAT5B).

Genes:
- FLT3LG; fms related tyrosine kinase 3 ligand (GeneID 2323)
- FLT3; fms related tyrosine kinase 3 (GeneID 2322)
- STAT5A; signal transducer and activator of transcription 5A (GeneID 6776)
- STAT5B; signal transducer and activator of transcription 5B (GeneID 6777)

Network maps:
- Acute myeloid leukemia (nt06275)
- JAK-STAT signaling (cancer) (nt06219)

References:
- Zhang S et al. Essential role of signal transducer and activator of transcription (Stat)5a but not Stat5b for Flt3-dependent signaling. J Exp Med 192:719-28 (2000) doi:10.1084/jem.192.5.719
- Swords R et al. Targeting the FMS-like tyrosine kinase 3 in acute myeloid leukemia. Leukemia 26:2176-85 (2012) doi:10.1038/leu.2012.114
